Curated chemical-gene interactions, Comparative Toxicogenomics Database
Organism: Homo sapiens

The compound results in decreased expression of protein:
- NEFM, NGF, NNAT, UCHL1 (PMID 34193770)
- CASP3, CASP9 (PMID 20194319)
- IL6 (PMID 16378115)

The compound results in increased activity of protein:
- CASP3 (PMID 17585225)
- NR1I2 (PMID 25455453)
- TRPV1 (PMID 18172555)

The compound results in decreased activity of protein:
- KCNH2 (PMID 24052561)
- KNG1 (PMID 1371395)

The compound binds to protein alternative form:
- ORM1, ORM2 (PMID 8946472)

The compound results in increased expression of mRNA:
- ESR1 (PMID 22083529)

Interactions in context:
- the compound inhibits the reaction [Lipopolysaccharides results in increased expression of CCL2 mRNA] (PMID 14570645)
- the compound inhibits the reaction [Lipopolysaccharides results in increased expression of CCL2 protein] (PMID 14570645)
- [Methylprednisolone co-treated with the compound] results in decreased expression of CXCL8 protein (PMID 11280320)
- CYP1A2 protein affects the metabolism of the compound (PMID 15447735)
- CYP3A4 protein affects the metabolism of the compound (PMID 15447735)
- CYP3A4 protein results in decreased ethylation of the compound (PMID 15887009)
- CYP3A4 protein results in decreased methylation of the compound (PMID 15383492)
- CYP3A4 protein results in increased metabolism of the compound (PMID 18846481)
- Rifampin promotes the reaction [CYP3A4 protein results in increased metabolism of the compound] (PMID 9298257)
- CYP3A5 protein results in decreased methylation of the compound (PMID 15383492)
- HRH1 protein binds to the compound (PMID 32061592)
- [HRH1 protein binds to the compound] which results in increased import of Calcium (PMID 32061592)
- the compound inhibits the reaction [TNF protein results in increased expression of [ITGAM protein binds to ITGB2 protein]] (PMID 9336308)
- the compound inhibits the reaction [KCNK18 protein results in increased transport of Potassium] (PMID 12754259)
- the compound inhibits the reaction [[Propofol co-treated with Pharmaceutical Vehicles] results in increased expression of KNG1 protein modified form] (PMID 10655909)
- NGF protein inhibits the reaction [the compound results in decreased expression of NEFM protein] (PMID 34193770)
- NNAT protein inhibits the reaction [the compound results in decreased expression of NEFM protein] (PMID 34193770)
- NGF protein inhibits the reaction [the compound results in decreased expression of NNAT protein] (PMID 34193770)
- NNAT protein inhibits the reaction [the compound results in decreased expression of NGF protein] (PMID 34193770)
- NNAT protein inhibits the reaction [the compound results in decreased expression of UCHL1 protein] (PMID 34193770)
- the compound inhibits the reaction [Warfarin binds to ORM1 protein alternative form] (PMID 8946472)
- the compound inhibits the reaction [Imipramine binds to ORM2 protein alternative form] (PMID 8946472)
- the compound binds to and results in decreased activity of SCN4A protein (PMID 14662728)
- SCN5A protein mutant form affects the susceptibility to the compound (PMID 18599870)
- the compound inhibits the reaction [TNF protein results in increased cleavage of SELL protein] (PMID 9336308)
- the compound inhibits the reaction [SLC22A1 protein results in increased uptake of 1-Methyl-4-phenylpyridinium] (PMID 21641380)
- the compound inhibits the reaction [SLC22A16 protein results in increased uptake of Tetraethylammonium] (PMID 15963465)
- the compound inhibits the reaction [SLC22A2 protein results in increased uptake of Tetraethylammonium] (PMID 23770354)
- the compound inhibits the reaction [SLC22A3 protein results in increased uptake of 1-Methyl-4-phenylpyridinium] (PMID 21641380)
- the compound inhibits the reaction [SLC22A4 protein results in increased uptake of Tetraethylammonium] (PMID 21641380)
- the compound inhibits the reaction [SLC22A5 protein results in increased uptake of Carnitine] (PMID 21641380)
- SULT1A1 protein results in increased sulfation of the compound metabolite (PMID 10460806)
- SULT1B1 protein results in increased sulfation of the compound metabolite (PMID 10460806)

Effects on cell and tissue processes:
- the compound results in increased apoptotic cell clearance, in Neutrophils, Cells, Cultured (PMID 19996799)
- Go 6976 promotes the reaction [the compound results in increased apoptotic process], in Gingiva, Fibroblasts, Cells, Cultured (PMID 21047305)
- the compound results in increased apoptotic process, in Jurkat Cells (PMID 12598258, 17585225)
- the compound results in increased apoptotic process, in Nervous System, Cell Line (PMID 17585225)
- the compound results in increased apoptotic process, in Nervous System, Cell Line, Tumor (PMID 19224816)
- the compound results in increased apoptotic process, in Neutrophils, Cells, Cultured (PMID 19996799)
- the compound results in increased apoptotic process, in Gingiva, Fibroblasts, Cells, Cultured (PMID 21047305)
- the compound results in increased apoptotic process, in Chondrocytes, Cells, Cultured (PMID 20194319)
- N-(2-guanidinoethyl)-5-isoquinolinesulfonamide inhibits the reaction [the compound results in increased apoptotic process], in Gingiva, Fibroblasts, Cells, Cultured (PMID 21047305)
- Staurosporine promotes the reaction [the compound results in increased apoptotic process], in Gingiva, Fibroblasts, Cells, Cultured (PMID 21047305)
- HRH1 protein affects the reaction [the compound results in increased calcium ion import], in Human Umbilical Vein Endothelial Cells (PMID 32061592)
- [HRH1 protein binds to the compound] which results in increased calcium ion import, in HEK293 Cells, Intracellular Space (PMID 32061592)
- the compound results in increased calcium ion import, in Human Umbilical Vein Endothelial Cells (PMID 32061592)
- the compound results in decreased calcium-mediated signaling, in Neutrophils (PMID 12622492)
- the compound results in decreased cell population proliferation, in Breast, Cell Line, Tumor (PMID 34193770)
- NGF protein inhibits the reaction [the compound results in decreased cell population proliferation], in Breast, Cell Line, Tumor (PMID 34193770)
- NNAT protein inhibits the reaction [the compound results in decreased cell population proliferation], in Breast, Cell Line, Tumor (PMID 34193770)
- the compound results in decreased histamine secretion mediated by immunoglobulin, in Umbilical Cord, Basophils, Cells, Cultured (PMID 8933856)
- the compound results in decreased leukocyte chemotaxis, in Neutrophils (PMID 12622492)
- the compound inhibits the reaction [[Aminophylline co-treated with Yohimbine] promotes the reaction [Isoproterenol results in increased lipid catabolic process]], in Adipocytes, Cells, Cultured (PMID 17954040)
- the compound inhibits the reaction [Aminophylline promotes the reaction [Isoproterenol results in increased lipid catabolic process]], in Adipocytes, Cells, Cultured (PMID 17954040)
- the compound results in decreased neuron projection, in Breast, Cell Line, Tumor (PMID 34193770)
- NGF protein inhibits the reaction [the compound results in decreased neuron projection], in Breast, Cell Line, Tumor (PMID 34193770)
- NNAT protein inhibits the reaction [the compound results in decreased neuron projection], in Breast, Cell Line, Tumor (PMID 34193770)
- the compound results in decreased neutrophil activation, in Neutrophils (PMID 12622492, 2404474)
- the compound affects positive regulation of cell differentiation, in HL-60 Cells (PMID 3180082)
- the compound results in increased positive regulation of urine volume, in Urinary Tract (PMID 17914702)
- the compound affects regulation of blood pressure, in Cardiovascular System (PMID 19138915)
- [the compound co-treated with Norepinephrine] results in increased regulation of blood pressure, in Cardiovascular System (PMID 10905571, 1422288)
- the compound results in decreased regulation of blood pressure, in Cardiovascular System (PMID 12443741, 1422714)
- the compound results in increased regulation of blood pressure, in Cardiovascular System (PMID 7386144, 878832)
- the compound affects regulation of heart rate, in Heart (PMID 19138915)
- [the compound co-treated with Epinephrine] results in increased regulation of heart rate, in Heart (PMID 3456017)
- [the compound co-treated with Norepinephrine] results in decreased regulation of heart rate, in Heart (PMID 1422288)
- the compound inhibits the reaction [Isoflurane results in increased regulation of heart rate], in Heart (PMID 10051936)
- the compound results in decreased regulation of heart rate, in Heart (PMID 1505562)
- the compound results in increased regulation of heart rate, in Heart (PMID 878832)
- the compound affects regulation of mitochondrial membrane potential, in Jurkat Cells (PMID 17585225)
- the compound affects regulation of mitochondrial membrane potential, in Neutrophils, Cells, Cultured (PMID 19996799)
- the compound results in decreased response to oxidative stress, in Erythrocytes (PMID 15213810)
- the compound results in increased vasoconstriction, in Radial Artery (PMID 10700052)
- [Nadolol co-treated with [the compound co-treated with Epinephrine]] results in increased vasoconstriction, in Dental Pulp, Blood Vessels (PMID 10599182)
- [Papaverine co-treated with the compound] inhibits the reaction [Phenylephrine results in increased vasoconstriction], in Radial Artery (PMID 14666031)
- the compound results in increased vasodilation, in Kidney, Renal Artery (PMID 17914702)
- the compound affects voltage-gated sodium channel activity, in Mesencephalon, Neural Stem Cells, Cell Line, Intracellular Space (PMID 33269408)

Compound: Lidocaine (MeSH D008012)
